Text mining of the figure suggests these Homo sapiens genes: EPO, EPOR, JAK2, SMAD2, SMAD3, CDC25C, IKZF1
Text mining of the figure suggests these Mus musculus genes: Epo, Epor, Jak2, Smad2, Smad3, Cdc25c, Ikzf1

Caption: A) Schematic diagram depicting the peripheral blood of normal individuals and MDS patients. Peripheral blood of normal individuals shows balanced hematopoietic output, whereas peripheral blood of MDS patients exhibits reduced blood cell production. B) Several treatments are available for low-risk MDS patients. Erythropoietin (EPO) works through the Janus kinase/signal transducer and activation of transcription (JAK-STAT) pathway to induce hematopoietic gene transcription. The Del (5q) specific drug lenalidomide acts by ubiquitin (Ub)-mediated degradation of specific substrates thereby inducing apoptosis, and also by inhibiting the cell cycle specific gene, cell division cycle 25C (CDC25C), to arrest Del (5q) MDS cells in G2/M phase. Luspatercept contains a modified version of the extracellular domain of the activin receptor IIB (ActRIIB), which inhibits transforming growth factor (TGF-β) signaling and blocks abnormally elevated SMAD signaling, to promote erythroid cell maturation. Hypomethylating agents (HMAs) are agents of choice for high-risk patients. HMAs inhibit DNA methyltransferase (DNMT) to ameliorate increased CpG island methylation, that is characteristic of abnormal hematopoietic cells in MDS, and exert cytotoxic effects.
Paper: Targeting low-risk myelodysplastic syndrome with novel therapeutic strategies. Gaurang Trivedi, et al. Trends Mol Med. ;27(10):990-999. PMC8487963, F1
Pathway figure: MDS and current therapeutic options
